Reaction: Reduced acceptor (MNXM1102420) + adenosine (MNXM1105760) + 3-methyl-2-butenal (MNXM1359) = Isopentenyladenine riboside (MNXM164851) + ubiquinone-0 (MNXM7858) + H2O (WATER)
Not balanced or not checked.
Compounds:
- Reduced acceptor (MNXM1102420; sabiorkM:3063)
- adenosine (MNXM1105760; chebi:16335), C10H13N5O4, charge 0, SMILES NC1=NC=NC2=C1N=CN2[C@@H]1O[C@H](CO)[C@@H](O)[C@H]1O
- 3-methyl-2-butenal (MNXM1359; chebi:15825), C5H8O, charge 0, SMILES CC(C)=CC=O
- Isopentenyladenine riboside (MNXM164851; sabiorkM:18824), C27H53N5O4Si4, charge 0, SMILES CC(C)=CCC1=NC2=C(N[Si](C)(C)C)N=CN(C3O[C@@H](CO[Si](C)(C)C)[C@H](O[Si](C)(C)C)[C@@H]3O[Si](C)(C)C)C2=N1
- ubiquinone-0 (MNXM7858; chebi:27906), C9H10O4, charge 0, SMILES COC1=C(OC)C(=O)C(C)=CC1=O
- H2O (WATER; mnx:WATER), H2O, charge 0, SMILES [H]O[H]

The same reaction in each source database:
- SABIO-RK: H2O + 2,3-Dimethoxy-5-methyl-1,4-benzoquinone + Isopentenyladenine riboside = Adenosine + Reduced acceptor + 3-Methylbut-2-enal

Names: cytokinin dehydrogenase
EC numbers: 1.5.99.12 (cytokinin dehydrogenase)
Source identifiers: SABIO-RK 6650
MetaNetX MNXR132848
